Organisms with evidence: Fagus crenata, Albizia julibrissin, Lathyrus odoratus, Leucaena leucocephala, Pisum sativum
Source: PlantCyc 17.0

Reactions in order:
1. uracil + O-acetyl-L-serine => H+ + L-isowillardiine + acetate (EC 2.5.1.53)
   enzyme: isowillardiine synthase [Pisum sativum], gene not recorded; inhibited by uracil, p-chloromercuribenzoate, L-willardiine, pyridoxal 5'-phosphate, L-isowillardiine, hydroxylamine, potassium cyanide. Note: The willardiine and isowillardiine synthase activities increased during 3-8 days growth of pea seedlings. Attempts to separate the two enzymatic activities of synthesizing willardiine and isowillardiine during protein purification were not successful. Subjecting the partially purified enzyme to 8 M urea and heat denaturation was not able to resolve any discrete subunits. It suggests the single enzyme is responsible for the synthesis of both willardiine and isowillardiine.
2. uracil + O-acetyl-L-serine => H+ + L-willardiine + acetate (EC 2.5.1.53)
   enzyme: willardiine synthase [Pisum sativum], gene not recorded; inhibited by uracil, potassium cyanide, p-chloromercuribenzoate, L-willardiine, hydroxylamine, L-isowillardiine, pyridoxal 5'-phosphate. Note: The willardiine and isowillardiine synthase activities increased during 3-8 days growth of pea seedlings. Attempts to separate the two enzymatic activities of synthesizing willardiine and isowillardiine during protein purification were not successful. Subjecting the partially purified enzyme to 8 M urea and heat denaturation was not able to resolve any discrete subunits. It suggests the single enzyme is responsible for the synthesis of both willardiine and isowillardiine.

This is the pathway willardiine and isowillardiine biosynthesis

Identifier: PWY-5021
Pathway class: Non-Protein Amino Acid Biosynthesis
Expected taxonomic range: Fabaceae

Summary:
Over 200 non-protein amino acids are present in plants. Many occur in free forms while some are detected in peptide conjugates. Many have toxic properties. The role of non-protein amino acids in plants has been proposed to include serving as defense compounds against predators, as storage forms of carbon and nitrogen, and as detoxification products. Willardiine is a non-protein amino acid naturally found in Acacia willardiana, Mimosa asperata, and pea (Pisum sativum). It exists as either a free amino acid, a γ-glutamylpeptide or a tripeptide. Isowillardiine, a willardiine isoform, is only detectable from the genus Pisum. The biosynthesis of these two uracilylalanines may contribute to the plant mechanisms of uracil detoxification. The occurrence of enzyme activities synthesizing willardiine and isowillardiine was demonstrated in pea, Lathyrus odoratus, Albizia julibrissin, Leucaena leucocephala and Fagus crenata. The enzyme activities could not be detected in Citrullus vulgaris or Lupinus luteus even though analogous reactions for the synthesis of β-pyrazol-1-ylalanine have been reported in those species. Studies of a partially purified enzyme from pea suggest that a single monomeric enzyme is responsible for the synthesis of both willardiine and isowillardiine.
